Drug: Cobitolimod (USAN/INN)
KEGG drug D12275

[Properties]
Formula: C185H233N73O106P18S6
Exact mass: 5921.8687
Mol weight: 5925.19
Type: Antisense oligonucleotide

[Efficacy]
Immunomodulator, Toll-like receptor agonist

[Targets]
TLR9 (CD289)

[Pathways of the targets]
Toll-like receptor signaling pathway (hsa04620)

[Classification]
Target-based classification of drugs > Signaling molecules and receptors > Pattern recognition receptors > Toll-like receptors > TLR9 (CD289)

[Comment]
Treatment of moderate to severe Ulcerative colitis
Chemical structure group: DG03213

[Cross-references]
CAS: 1226822-98-5
PubChem: 497620688
